Class: protein

Members:
- SOS Ras/Rac guanine nucleotide exchange factor 1: SOS1 (SOS Ras/Rac guanine nucleotide exchange factor 1)
- vav guanine nucleotide exchange factor 1: VAV1 (vav guanine nucleotide exchange factor 1)

Target family: Rho GEFs